Organism: Escherichia coli K-12 MG1655
EC: 3.5.3.26

## Pathways
allantoin degradation (anaerobic) (PW002050); glycolate and glyoxylate degradation (PW000827); Microbial metabolism in diverse environments (ec01120); Purine metabolism (ec00230)

## Metabolites
(S)-Ureidoglycolic acid; Ammonia; Ammonium; S-ureidoglycine; Ureidoglycine; Water

Protein: conserved protein (ylbA, b0515, UniProt P75713)